Equation: 2-iminobutanoate + H2O = 2-oxobutanoate + NH4(+)
Left side:
- 2-iminobutanoate [2-iminobutanoic acid zwitterion]: CHEBI:76545; formula C4H7NO2, charge 0; SMILES CCC(=[NH2+])C(=O)[O-]
- H2O [water]: CHEBI:15377; formula H2O, charge 0; SMILES O
Right side:
- 2-oxobutanoate: CHEBI:16763; formula C4H5O3, charge -1; SMILES CCC(=O)C(=O)[O-]
- NH4(+) [ammonium]: CHEBI:28938; formula H4N, charge 1; SMILES [NH4+]
Reaction SMILES (left to right): CCC(=[NH2+])C(=O)[O-].[H]O[H]>>CCC(=O)C(=O)[O-].[H][N+]([H])([H])[H]
Status: approved, chemically balanced.

Enzymes curated in Swiss-Prot (13 proteins, 13 organisms):
- Arabidopsis thaliana (Mouse-ear cress): RIDA (Q94JQ4; experimental; PMID:25070638)
- Bacillus subtilis (strain 168): ridA (P37552; experimental; PMID:22094463)
- Homo sapiens (Human): RIDA (P52758; experimental; PMID:22094463)
- Pyrococcus furiosus (strain ATCC 43587 / DSM 3638 / JCM 8422 / Vc1): ridA (Q8U308; experimental; PMID:22094463)
- Salmonella typhimurium (strain LT2 / SGSC1412 / ATCC 700720): ridA (Q7CP78; experimental; PMID:22094463)
- Bos taurus (Bovine): RIDA (Q3T114; by similarity)
- Capra hircus (Goat): RIDA (P80601; by similarity)
- Dermatophagoides farinae (American house dust mite): MAG133 (A0A1J1DL12; curator inference; PMID:27539850)
- Escherichia coli (strain K12): ridA (P0AF93; by similarity)
- Escherichia coli O6:H1 (strain CFT073 / ATCC 700928 / UPEC): yjgF (P0AF94; by similarity)
- Mus musculus (Mouse): Rida (P52760; by similarity)
- Rattus norvegicus (Rat): Rida (P52759; by similarity)
- Shigella flexneri: yjgF (P0AF95; by similarity)

Literature: PMID:22094463, PMID:25070638

Enzyme classification: EC 3.5.99.10, 2-iminobutanoate/2-iminopropanoate deaminase
Gene Ontology function: GO:0120242 2-iminobutanoate deaminase activity
Cross-references: Reactome R-HSA-9014641.3; EcoCyc RXN-15123; MetaCyc RXN-15123; KEGG R11098
Comment: This reaction might be spontaneous. RHEA:39975 part of RHEA:14005 RHEA:39975 part of RHEA:14501 RHEA:39975 part of RHEA:16933 RHEA:39975 part of RHEA:22108 RHEA:39975 part of RHEA:23800 RHEA:39975 part of RHEA:24923
Rhea entry RHEA:39975.
